Organism: Salmonella newport (strain SL254)

Sub-pathway: 1-deoxy-D-xylulose 5-phosphate from D-glyceraldehyde 3-phosphate and pyruvate
Step 1 of 1: 1-deoxy-D-xylulose-5-phosphate synthase, gene dxs (SNSL254_A0469), UniProt B4SWR4, EC 2.2.1.7
  D-glyceraldehyde 3-phosphate + pyruvate + H(+) = 1-deoxy-D-xylulose 5-phosphate + CO2 [RHEA:12605]
  Cofactors: Mg(2+), thiamine diphosphate
  Evidence for the pathway: by sequence model

Pathway: 1-deoxy-D-xylulose 5-phosphate biosynthesis (metabolic intermediate biosynthesis) in Salmonella newport (strain SL254).
